Operon: fxsA
Species: Escherichia coli K-12 MG1655
Database: RegulonDB 14.5
Location: 4368664-4369140, forward strand
Promoter sequences: the transcription start is the capital letter

Genes in order:
1. fxsA (b4140): protein FxsA

Transcription units:
- fxsA, from promoter fxsAp (sigma32), start -61 from fxsA, sequence ctaccaaaaatagttgcgcaaacatcttgaaattttgctaatgaccacaatataagctaaAcgcgattcgcaacccattca. Strong evidence, PMID 10497016, 31992590.
